Pathway figure: Retigeric acid B effectively treats prostate cancer by modulating the MSH2 and MSH6 enzymes involved in MMR
Paper: Utilization of natural products in diverse pathogeneses of diseases associated with single or double DNA strand damage repair. Jiali Liang, et al. Chin Med. 2025;20(NA). PMC11974029, F5
Text mining of the figure suggests these Homo sapiens genes: MLH1, MSH2, MSH6, EXO1, XRCC4, RAD51, ATM, BRCA1

Caption: Retigeric acid B effectively treats prostate cancer by modulating the MSH2 and MSH6 enzymes involved in MMR. β-carotene exhibits therapeutic potential for gastric cancer by modulating Ku70 and Ku80 proteins in NHEJ. Isoorientin demonstrates efficacy against HCC by regulating ATM protein in HRR. Both retigeric acid B and β-carotene regulate the expression of relevant proteins through activation of transcription factors NF-κB and p53, respectively. ATM initiates the repair response by phosphorylating multiple target proteins including p53, BRCA1, and RAD51. On the other hand, Isoorientin inhibits the repair response by modulating ATM signaling pathway and reducing phosphorylation levels of ATM kinase, thereby impeding HCC intracellular DNA repair to achieve a therapeutic effect
